Pathway: UMP biosynthesis via salvage pathway
Organism: Staphylococcus aureus (strain MW2)

Class: Pyrimidine metabolism

Sub-pathway: UMP from uracil
Step 1 of 1: Uracil phosphoribosyltransferase, gene upp (MW2036), UniProt P67397, EC 2.4.2.9
  UMP + diphosphate = 5-phospho-alpha-D-ribose 1-diphosphate + uracil [RHEA:13017]
  Cofactors: Mg(2+)
  Regulation: Allosterically activated by GTP.
  Function: Catalyzes the conversion of uracil and 5-phospho-alpha-D-ribose 1-diphosphate (PRPP) to UMP and diphosphate.
  Evidence for the pathway: by sequence model

Sub-pathway: UMP from uridine
Step 1 of 1: Uridine kinase, gene udk (MW1561), UniProt P67412, EC 2.7.1.48
  uridine + ATP = UMP + ADP + H(+) [RHEA:16825]
  cytidine + ATP = CMP + ADP + H(+) [RHEA:24674]
  Location: Cytoplasm
  Evidence for the pathway: by sequence model
